Caption: Proposed molecular regulatory model for increased crude protein content in Landoltia punctata induced by high nitrogen and phosphorus biogas slurry. Arrows and T-bar symbols represent positive and negative (inhibitory) regulatory relationships, respectively. Regulatory relationships involved in the ribosomal pathway, amino acid metabolism pathways, and photosynthetic phase are indicated in red, orange, and blue, respectively
Paper: Post-transcriptional regulation dominates protein biosynthesis in Landoltia punctata under biogas slurry stress. Xin-Li Gong, et al. Front Plant Sci. 2025 Nov 20;16(NA). PMC12676286, F10
Pathway figure: Proposed molecular regulatory model for increased crude protein content in Landoltia punctata induced by high nitrogen and phosphorus biogas slurry
